Pathway: AMP biosynthesis via salvage pathway
Organism: Proteus mirabilis (strain HI4320)

Class: Purine metabolism

Sub-pathway: AMP from ADP
Step 1 of 1: Adenylate kinase, gene adk (PMI2184), UniProt B4F1Q2, EC 2.7.4.3
  AMP + ATP = 2 ADP [RHEA:12973]
  Location: Cytoplasm
  Function: Catalyzes the reversible transfer of the terminal phosphate group between ATP and AMP. Plays an important role in cellular energy homeostasis and in adenine nucleotide metabolism.
  Evidence for the pathway: by sequence model

Sub-pathway: AMP from adenine
Step 1 of 1: Adenine phosphoribosyltransferase, gene apt (PMI0138), UniProt B4EU76, EC 2.4.2.7
  AMP + diphosphate = 5-phospho-alpha-D-ribose 1-diphosphate + adenine [RHEA:16609]
  Location: Cytoplasm
  Evidence for the pathway: by sequence model
